Smallbone2013 - Yeast metabolic model with modular rate law, merged with Pritchard 2002 (BioModels BIOMD0000000473): Sphingolipid metabolism
Organism: Saccharomyces cerevisiae S288C
3 reactions.
The model assigns no subsystems; reactions are grouped by the KEGG pathway of their KEGG reaction, so a group may be only a fragment of its pathway.

- L-serine + palmitoyl-CoA <-> 3-ketosphinganine + carbon dioxide + coenzyme A in the cell. serine palmitotransferase, no gene assigned.
- 3-ketosphinganine + NADPH <-> NADP(+) + sphinganine in the cell. 3-dehydrosphinganine reductase, no gene assigned.
- hexacosanoyl-CoA + sphinganine <-> ceramide-1 (C26) + coenzyme A in the cell. ceramide-1 synthase (26C), no gene assigned.